Equation: 3-dehydro-L-gulonate + NADP(+) = 2,3-dioxo-L-gulonate + NADPH + H(+)
Left side:
- 3-dehydro-L-gulonate: CHEBI:57655; formula C6H9O7, charge -1; SMILES O=C([O-])[C@@H](O)C(=O)[C@H](O)[C@@H](O)CO
- NADP(+) [NADP(3−)]: CHEBI:58349; formula C21H25N7O17P3, charge -3; SMILES NC(=O)c1ccc[n+]([C@@H]2O[C@H](COP(=O)([O-])OP(=O)([O-])OC[C@H]3O[C@@H](n4cnc5c(N)ncnc54)[C@H](OP(=O)([O-])[O-])[C@@H]3O)[C@@H](O)[C@H]2O)c1
Right side:
- 2,3-dioxo-L-gulonate [2,3-diketogulonate]: CHEBI:57441; formula C6H7O7, charge -1; SMILES O=C([O-])C(=O)C(=O)[C@H](O)[C@@H](O)CO
- NADPH [NADPH(4−)]: CHEBI:57783; formula C21H26N7O17P3, charge -4; SMILES NC(=O)C1=CN([C@@H]2O[C@H](COP(=O)([O-])OP(=O)([O-])OC[C@H]3O[C@@H](n4cnc5c(N)ncnc54)[C@H](OP(=O)([O-])[O-])[C@@H]3O)[C@@H](O)[C@H]2O)C=CC1
- H(+) [hydron]: CHEBI:15378; formula H, charge 1; SMILES [H+]
Reaction SMILES (left to right): O=C([O-])[C@@H](O)C(=O)[C@H](O)[C@@H](O)CO.NC(=O)C1=CC=C[N+]([C@@H]2O[C@H](COP(=O)([O-])OP(=O)([O-])OC[C@H]3O[C@@H](N4C=NC5=C4N=CN=C5N)[C@H](OP(=O)([O-])[O-])[C@@H]3O)[C@@H](O)[C@H]2O)=C1>>O=C([O-])C(=O)C(=O)[C@H](O)[C@@H](O)CO.NC(=O)C1=CN([C@@H]2O[C@H](COP(=O)([O-])OP(=O)([O-])OC[C@H]3O[C@@H](N4C=NC5=C4N=CN=C5N)[C@H](OP(=O)([O-])[O-])[C@@H]3O)[C@@H](O)[C@H]2O)C=CC1.[H+]
Status: approved, chemically balanced.

Enzymes curated in Swiss-Prot (41 proteins, 41 organisms):
- Citrobacter koseri (strain ATCC BAA-895 / CDC 4225-83 / SGSC4696): dlgD (A8ARG3; by sequence model)
- Escherichia coli (strain 55989 / EAEC): dlgD (B7L6Z1; by sequence model)
- Escherichia coli (strain ATCC 8739 / DSM 1576 / NBRC 3972 / NCIMB 8545 / WDCM 00012 / Crooks): dlgD (B1IZL7; by sequence model)
- Escherichia coli (strain K12 / DH10B): dlgD (B1X8J1; by sequence model)
- Escherichia coli (strain K12 / MC4100 / BW2952): dlgD (C4ZXG6; by sequence model)
- Escherichia coli (strain K12): dlgD (P37672)
- Escherichia coli (strain SE11): dlgD (B6I3E8; by sequence model)
- Escherichia coli (strain SMS-3-5 / SECEC): dlgD (B1LJD7; by sequence model)
- Escherichia coli (strain UTI89 / UPEC): dlgD (Q1R519; by sequence model)
- Escherichia coli O127:H6 (strain E2348/69 / EPEC): dlgD (B7ULD6; by sequence model)
- Escherichia coli O139:H28 (strain E24377A / ETEC): dlgD (A7ZTC2; by sequence model)
- Escherichia coli O17:K52:H18 (strain UMN026 / ExPEC): dlgD (B7NEM8; by sequence model)
- Escherichia coli O1:K1 / APEC: dlgD (A1AHB7; by sequence model)
- Escherichia coli O45:K1 (strain S88 / ExPEC): dlgD (B7MFE1; by sequence model)
- Escherichia coli O6:H1 (strain CFT073 / ATCC 700928 / UPEC): dlgD (Q8FCD6; by sequence model)
- Escherichia coli O6:K15:H31 (strain 536 / UPEC): dlgD (Q0TBM6; by sequence model)
- Escherichia coli O7:K1 (strain IAI39 / ExPEC): dlgD (B7NP75; by sequence model)
- Escherichia coli O8 (strain IAI1): dlgD (B7M3J9; by sequence model)
- Escherichia coli O81 (strain ED1a): dlgD (B7N223; by sequence model)
- Escherichia coli O9:H4 (strain HS): dlgD (A8A634; by sequence model)
- Escherichia fergusonii (strain ATCC 35469 / DSM 13698 / CCUG 18766 / IAM 14443 / JCM 21226 / LMG 7866 / NBRC 102419 / NCTC 12128 / CDC 0568-73): dlgD (B7LTI6; by sequence model)
- Haemophilus influenzae (strain ATCC 51907 / DSM 11121 / KW20 / Rd): dlgD (P44995; by sequence model)
- Haemophilus influenzae (strain PittGG): dlgD (A5UIG1; by sequence model)
- Klebsiella oxytoca: dlgD (Q93Q64; by sequence model)
- Klebsiella variicola (strain 342) (Klebsiella pneumoniae): dlgD (B5XMX0; by sequence model)
- Mannheimia succiniciproducens (strain KCTC 0769BP / MBEL55E): dlgD (Q65WJ9; by sequence model)
- Pasteurella multocida (strain Pm70): dlgD (Q9CLH5; by sequence model)
- Salmonella agona (strain SL483): dlgD (B5EX79; by sequence model)
- Salmonella dublin (strain CT_02021853): dlgD (B5FLE5; by sequence model)
- Salmonella enteritidis PT4 (strain P125109): dlgD (B5R4Q5; by sequence model)
- Salmonella heidelberg (strain SL476): dlgD (B4T959; by sequence model)
- Salmonella newport (strain SL254): dlgD (B4SWL6; by sequence model)
- Salmonella paratyphi A (strain AKU_12601): dlgD (B5BHV4; by sequence model)
- Salmonella paratyphi A (strain ATCC 9150 / SARB42): dlgD (Q5PLN6; by sequence model)
- Salmonella paratyphi B (strain ATCC BAA-1250 / SPB7): dlgD (A9MUW2; by sequence model)
- Salmonella paratyphi C (strain RKS4594): dlgD (C0Q1C9; by sequence model)
- Salmonella schwarzengrund (strain CVM19633): dlgD (B4TZ64; by sequence model)
- Salmonella typhi: dlgD (Q8Z2C5; by sequence model)
- Salmonella typhimurium (strain LT2 / SGSC1412 / ATCC 700720): dlgD (Q8ZL83; by sequence model)
- Shigella boydii serotype 4 (strain Sb227): dlgD (Q31V43; by sequence model)
- Shigella flexneri: dlgD (Q83PQ6; by sequence model)

Literature: PMID:14718529

Enzyme classification: EC 1.1.1.130, 3-dehydro-L-gulonate 2-dehydrogenase
Cross-references: MetaCyc 3-DEHYDRO-L-GULONATE-2-DEHYDROGENASE-RXN; KEGG R02639
Rhea entry RHEA:21928.
